Ephb4 (MGI:MGI:104757)
Organism: Mus musculus
Type: Gene Ontology causal activity model

Annotated activities:
- Ephb4 acts causally upstream of or within positive regulation of T cell costimulation [genetic interaction: PMID 15599401]
- Ephb4 acts causally upstream of or within venous blood vessel morphogenesis [mutant phenotype: PMID 18952909]
- Ephb4 acts causally upstream of or within positive regulation of aorta morphogenesis [mutant phenotype: PMID 18952909]
- Ephb4 has protein binding; input Ephb2; occurs in retina [physical interaction: PMID 12971893]